9-cis-retinol + a fatty acyl-CoA = 9-cis-retinyl ester + CoA
Rhea reaction RHEA:78263

Left side:
- 9-cis-retinol: CHEBI:78272; formula C20H30O, charge 0; SMILES CC1=C(/C=C/C(C)=C\C=C\C(C)=C\CO)C(C)(C)CCC1
- a fatty acyl-CoA [fatty acyl-CoA(4−)]: CHEBI:77636; formula C22H31N7O17P3SR, charge -4; SMILES *C(=O)SCCNC(=O)CCNC(=O)[C@H](O)C(C)(C)COP(=O)([O-])OP(=O)([O-])OC[C@H]1O[C@@H](n2cnc3c(N)ncnc32)[C@H](O)[C@@H]1OP(=O)([O-])[O-]
Right side:
- 9-cis-retinyl ester: CHEBI:195360; formula C21H29O2R, charge 0; SMILES *C(=O)OC/C=C(C)/C=C/C=C(C)\C=C\C1=C(C)CCCC1(C)C
- CoA [coenzyme A(4−)]: CHEBI:57287; formula C21H32N7O16P3S, charge -4; SMILES CC(C)(COP(=O)([O-])OP(=O)([O-])OC[C@H]1O[C@@H](n2cnc3c(N)ncnc32)[C@H](O)[C@@H]1OP(=O)([O-])[O-])[C@@H](O)C(=O)NCCC(=O)NCCS
Reaction SMILES (left to right): CC1=C(/C=C/C(C)=C\C=C\C(C)=C\CO)C(C)(C)CCC1.*C(=O)SCCNC(=O)CCNC(=O)[C@H](O)C(C)(C)COP(=O)([O-])OP(=O)([O-])OC[C@H]1O[C@@H](N2C=NC3=C2N=CN=C3N)[C@H](O)[C@@H]1OP(=O)([O-])[O-]>>*C(=O)OC/C=C(C)/C=C/C=C(C)\C=C\C1=C(C)CCCC1(C)C.CC(C)(COP(=O)([O-])OP(=O)([O-])OC[C@H]1O[C@@H](N2C=NC3=C2N=CN=C3N)[C@H](O)[C@@H]1OP(=O)([O-])[O-])[C@@H](O)C(=O)NCCC(=O)NCCS
Status: approved, chemically balanced.
General form of 2 reaction(s):
- 9-cis-retinol + tetradecanoyl-CoA = 9-cis-retinyl tetradecanoate + CoA (RHEA:55276)
- 9-cis-retinol + hexadecanoyl-CoA = 9-cis-retinyl hexadecanoate + CoA (RHEA:55328)

Enzymes curated in Swiss-Prot (2 proteins, 2 organisms):
- Homo sapiens (Human): AWAT2, Acyl-CoA wax alcohol acyltransferase 2 (Q6E213; physiological direction left-to-right; experimental; PMID:24799687)
- Mus musculus (Mouse): Awat2, Acyl-CoA wax alcohol acyltransferase 2 (Q6E1M8; physiological direction left-to-right; experimental; PMID:28096191)

Literature: PMID:28096191
